Transcription factor: RXRG (retinoid X receptor gamma)
Species: Homo sapiens
Database: CollecTRI
Content: signed transcription factor to target gene interactions collected from curated and text-mined resources

Activated targets (3):
- GLI2 (GLI family zinc finger 2): SIGNOR; PMID 31390799
- MBP (myelin basic protein): SIGNOR; PMID 31390799
- SFTPB (surfactant protein B): ExTRI, GEREDB, NTNU curated; PMID 10070102, 9700083

Targets with no sign in the literature, counted as activated by default (4):
- FOXA1 (forkhead box A1): TFactS; PMID 10388516
- NES (nestin): TFactS; PMID 10222142
- PIAS3 (protein inhibitor of activated STAT 3): GEREDB; PMID 20729845
- RBP2 (retinol binding protein 2): NTNU curated; PMID 8015546
